Relations of Homo sapiens RPS6KA3 in INOH, through Pathway Commons
The pairs below are inferred automatically from reactions and complexes. Any citations are for those, not for the pair itself. Where INOH names a whole class, such as kinases, every member is listed, tested or not.

RPS6KA3 changes the state of AKT1 [PMID 13678960, 15996891, 16303314]; AKT2 [PMID 13678960, 15996891, 16303314]; AKT3 [PMID 13678960, 15996891, 16303314].
RPS6KA3 controls phosphorylation of AKT1 [PMID 15996891, 16303314]; AKT2 [PMID 15996891, 16303314]; AKT3 [PMID 15996891, 16303314].